Possible Homo sapiens genes, matched automatically to the figure's text: TSPAN9, TSPAN1, TSPAN8, TSPAN5, TSPAN12, TSPAN6

Caption: Functions of tetraspanins in CRC. (A) Tetraspanins promoting CRC progression: (a) RNAi-mediated suppression of TSPAN1 effectively hinders the growth and infiltration of colon cancer cells. (b) TSPAN8, EpCAM, claudin-7 and CD44v6 are co-expressed in CRC tissues, forming a complex that inhibits apoptosis. Silencing TSPAN8 strengthens the binding ability of integrin α3β1 and integrin α5β1, inhibits CD44 and reduces CRC cell migration. TSPAN8 directly interacts with E-cadherin and targeting this interaction may hinder tumor progression. (c) EVs isolated from the supernatants of CRC cell lines contain significantly elevated levels of TSPAN9, ADAM10 and CD59. Higher levels of EV TSPAN9 promote the metastasis of CRC cells. (d) TSPAN5 may promote the development of CRC by activating the Notch signaling pathway. The proliferation, migration and invasion of CRC cells are inhibited by siRNAs that suppress the expression of TSPAN5. (e) TSPAN12 promotes CRC cell growth, proliferation, migration and invasion. (B) Tetraspanins suppressing CRC progression: (a) Deletion of the TSPAN6 gene activates the EGF signaling pathway, leading to an increase in CRC tumor size. (b) Increased adhesion of TSPAN29 and integrin β1 to CRC cells and inhibition of TNFα expression contribute to the inhibition of cell proliferation. (c) The 90K-TSPAN27/TSPAN29 complex inhibits Wnt/β-catenin signaling in CRC, thereby suppressing CRC progression. CRC, colorectal cancer; RNAi, RNA interference; TSPAN, tetraspanin; EpCAM, epithelial cell adhesion molecule; EVs, extracellular vesicles; ADAM10, ADAM metalloproteinase 10; siRNAs, small interfering RNAs; EGF, epidermal growth factor
Paper: Tetraspanins in digestive‑system cancers: Expression, function and therapeutic potential (Review). Kexin Chen, et al. Mol Med Rep. 2024 Nov;30(5). PMC11411235, F5
Pathway figure: Functions of tetraspanins in CRC
